Subunit: BTRC
Organism: Homo sapiens

Complexes listed under this subunit:
1. BTRC x2 [PDB; PDB:2p64]
2. SCF subcomplex (WEE1, SKP2, BTRC): WEE1, SKP2, BTRC [Compleat; PMID 15070733]